Equation: L-methionyl-[F-actin] + NADPH + O2 + H(+) = L-methionyl-(R)-S-oxide-[F-actin] + NADP(+) + H2O
Left side:
- L-methionyl-[F-actin]: GENERIC:12953; reactive part L-methionine residue (CHEBI:16044)
- NADPH [NADPH(4−)]: CHEBI:57783; formula C21H26N7O17P3, charge -4; SMILES NC(=O)C1=CN([C@@H]2O[C@H](COP(=O)([O-])OP(=O)([O-])OC[C@H]3O[C@@H](n4cnc5c(N)ncnc54)[C@H](OP(=O)([O-])[O-])[C@@H]3O)[C@@H](O)[C@H]2O)C=CC1
- O2 [dioxygen]: CHEBI:15379; formula O2, charge 0; SMILES O=O
- H(+) [hydron]: CHEBI:15378; formula H, charge 1; SMILES [H+]
Right side:
- L-methionyl-(R)-S-oxide-[F-actin]: GENERIC:12956; reactive part L-methionine (R)-S-oxide residue (CHEBI:45764)
- NADP(+) [NADP(3−)]: CHEBI:58349; formula C21H25N7O17P3, charge -3; SMILES NC(=O)c1ccc[n+]([C@@H]2O[C@H](COP(=O)([O-])OP(=O)([O-])OC[C@H]3O[C@@H](n4cnc5c(N)ncnc54)[C@H](OP(=O)([O-])[O-])[C@@H]3O)[C@@H](O)[C@H]2O)c1
- H2O [water]: CHEBI:15377; formula H2O, charge 0; SMILES O
Reaction SMILES (left to right): *N[C@@H](CCSC)C(*)=O.NC(=O)C1=CN([C@@H]2O[C@H](COP(=O)([O-])OP(=O)([O-])OC[C@H]3O[C@@H](N4C=NC5=C4N=CN=C5N)[C@H](OP(=O)([O-])[O-])[C@@H]3O)[C@@H](O)[C@H]2O)C=CC1.O=O.[H+]>>*N[C@@H](CC[S@@](C)=O)C(*)=O.NC(=O)C1=CC=C[N+]([C@@H]2O[C@H](COP(=O)([O-])OP(=O)([O-])OC[C@H]3O[C@@H](N4C=NC5=C4N=CN=C5N)[C@H](OP(=O)([O-])[O-])[C@@H]3O)[C@@H](O)[C@H]2O)=C1.[H]O[H]
Status: approved, chemically balanced.
General form of 2 reaction(s):
- L-methionyl(44)-[F-actin] + NADPH + O2 + H(+) = L-methionyl(44)-(R)-S-oxide-[F-actin] + NADP(+) + H2O (RHEA:24722)
- L-methionyl(47)-[F-actin] + NADPH + O2 + H(+) = L-methionyl(47)-(R)-S-oxide-[F-actin] + NADP(+) + H2O (RHEA:49676)

Enzymes curated in Swiss-Prot (17 proteins, 7 organisms):
- Drosophila melanogaster (Fruit fly): Mical (Q86BA1; experimental; PMID:22116028)
- Homo sapiens (Human): MICAL2 (O94851; experimental; PMID:24440334, PMID:29343822, PMID:34106209); MICAL3 (Q7RTP6; curator inference; PMID:24440334); MICAL1 (Q8TDZ2; experimental; PMID:29343822)
- Mus musculus (Mouse): Mical2 (Q8BML1; experimental; PMID:23911929, PMID:23927065); Mical3 (Q8CJ19; by similarity); Mical1 (Q8VDP3; experimental; PMID:23911929, PMID:26935886)
- Bos taurus (Bovine): MICAL2 (F1MF74; by similarity); MICAL1 (F1MH07; by similarity); MICAL3 (G3MWR8; by similarity)
- Danio rerio (Zebrafish) (Brachydanio rerio): mical1 (E7F9T0; by similarity); mical3a (F1QH17; by similarity); mical3b (F1QWK4; by similarity); mical2b (F1RA39; by similarity)
- Rattus norvegicus (Rat): Mical1 (D3ZBP4; by similarity); Mical2 (D4A1F2; by similarity)
- Xenopus tropicalis (Western clawed frog) (Silurana tropicalis): mical2 (F6QZ15; by similarity)

Literature: PMID:24212093, PMID:20148037, PMID:22116028

Enzyme classification: EC 1.14.13.225, F-actin monooxygenase
Gene Ontology function: GO:0120501 F-actin monooxygenase activity
Rhea entry RHEA:51308.
